Ortholog: regulator of ribonuclease activity A
KEGG ortholog K02553
Symbol: rraA, menG

## Functional classification
* KEGG Orthology (KO) > Brite Hierarchies > Protein families: genetic information processing > Messenger RNA biogenesis
* Messenger RNA biogenesis > Prokaryotic type > Bacterial mRNA degradation factors > Other RNA degradation factors > Others

## Genes in model organisms
* Escherichia coli K-12 MG1655: rraA
* Mycobacterium tuberculosis H37Rv: rraA
* Pseudomonas aeruginosa PAO1: PA1772

## Cross-references
* COG: COG0684
* GO: 0008428

## References
* Gao J et al. Differential modulation of E. coli mRNA abundance by inhibitory proteins that alter the composition of the degradosome. Mol Microbiol 61:394-406 (2006) doi:10.1111/j.1365-2958.2006.05246.x
